Dopamine (part 1 of 2)
Rattus norvegicus, Comparative Toxicogenomics Database, MeSH D004298

Dopamine results in increased expression of mRNA:
- A3galt2, Actg1, Adam9, Adamts4, B4galt1, Calu, Cd55, Ckap4, Clic1, Col12a1, Enpp3, Erp29, Fn1, Kdelr3, Kpna2, Lgmn, Litaf, Loxl2, Lrat, Nfkbiz, Nrip3, Pdia6, Plp2, Pros1, Ptrh1, Ran, Rangap1, S100a11, S100a4, Slc39a11, Slc41a2, Thbs1, Timp1, Tlr2, Tmem97, Tnc, Tpm4, Tubb4b, Tubb5, Tubb6, Ube2l3, Vcan (PMID 21983523)
- Cxcl9, Nos2 (PMID 25818600)
- Hmox1, Sod2 (PMID 10942521)
- Tgfb1, Tgfb2 (PMID 16760913)
- Cat (PMID 11299314)
- Cpt1a (PMID 8479178)
- Drd5 (PMID 18522901)
- Fos (PMID 10700011)
- Ntf3 (PMID 19854260)

Dopamine results in decreased expression of mRNA:
- Abca8a, Abl2, Atp2b2, Cbx7, Ecm2, Eng, Hmgcs2, Myct1, Omd, Pgk1, Slc2a4, Sult5a1, Tnfsf10 (PMID 21983523)
- Arg1, Ccl22, Il10, Mrc1, Vegfa (PMID 25818600)
- Sod1, Sod2 (PMID 11299314)

Dopamine results in decreased expression of protein:
- Arg1, Hif1a, Il10, Mrc1, Tgfb1, Vegfa (PMID 25818600)

Dopamine results in increased expression of protein:
- Nos2, Tnf (PMID 25818600)
- Cpt1a (PMID 8479178)
- Fos (PMID 19217379)
- Ntf3 (PMID 19854260)

Dopamine results in increased activity of protein:
- Drd2, Drd3 (PMID 19046384)
- Casp3 (PMID 18194434)
- G6pd (PMID 1978808)

Dopamine results in decreased activity of protein:
- G6pd, Gsr, Pgd (PMID 26820767)
- Th (PMID 2884129)

Dopamine results in increased localization of protein:
- Gria1, Gria2 (PMID 19674091)

Dopamine results in increased phosphorylation of protein:
- Mapk1, Mapk3 (PMID 16760913)

Dopamine binds to protein:
- Drd2 (PMID 15716360)

Dopamine results in decreased secretion of protein:
- Prl (PMID 1380082)

Interactions in context:
- [N(6)-cyclohexyladenosine binds to and results in increased activity of ADORA1 protein] promotes the reaction [Methamphetamine results in increased secretion of Dopamine] (PMID 11043458)
- ICI 118551 inhibits the reaction [[Terbutaline binds to and results in increased activity of ADRB2 protein] which results in increased abundance of Dopamine] (PMID 10894789)
- [Terbutaline binds to and results in increased activity of ADRB2 protein] which results in increased abundance of Dopamine (PMID 10894789)
- ALDH2 protein affects the reaction [Cocaine results in increased abundance of Dopamine] (PMID 20729865)
- [[CVT-10216 results in decreased activity of ALDH2 protein] which results in increased abundance of Tetrahydropapaveroline] inhibits the reaction [Cocaine results in increased abundance of and results in increased secretion of Dopamine] (PMID 20729865)
- [Ionomycin co-treated with CAMK2A protein] inhibits the reaction [DRD3 protein promotes the reaction [Dopamine results in increased phosphorylation of MAPK1 protein]] (PMID 19217379)
- SH-6 compound promotes the reaction [Dopamine results in increased activity of CASP3 protein] (PMID 18194434)
- SH-6 compound promotes the reaction [tanespimycin promotes the reaction [Dopamine results in increased activity of CASP3 protein]] (PMID 18194434)
- tanespimycin promotes the reaction [Dopamine results in increased activity of CASP3 protein] (PMID 18194434)
- [Dopamine co-treated with Dicumarol] results in increased expression of CAT mRNA (PMID 11299314)
- CHRNA3 protein results in increased secretion of Dopamine (PMID 15542623)
- CHRNB4 protein results in increased secretion of Dopamine (PMID 15542623)
- COMT protein affects the reaction [Amphetamine results in increased abundance of Dopamine] (PMID 14574438)
- COMT protein results in increased methylation of Dopamine (PMID 11160877)
- [Tolcapone results in decreased activity of COMT protein] promotes the reaction [Clozapine results in increased abundance of Dopamine] (PMID 15190105)
- Calcium promotes the reaction [Dopamine results in increased phosphorylation of CREB1 protein] (PMID 14622123)
- Dizocilpine Maleate inhibits the reaction [Dopamine results in increased phosphorylation of CREB1 protein] (PMID 14622123)
- Dopamine binds to and results in increased activity of CREB1 protein (PMID 14622123)
- [Dopamine binds to and results in increased activity of DRD1 protein] which results in increased phosphorylation of CREB1 protein (PMID 14622123)
- KN 62 inhibits the reaction [Dopamine results in increased phosphorylation of CREB1 protein] (PMID 14622123)
- SCH 23390 inhibits the reaction [[Dopamine binds to and results in increased activity of DRD1 protein] which results in increased phosphorylation of CREB1 protein] (PMID 14622123)
- DBH protein affects the reaction [Dopamine binds to DRD2 protein] (PMID 15716360)
- Dopamine deficiency inhibits the reaction [SCH 23390 binds to DRD1 protein] (PMID 12813475)
- [Dopamine results in increased activity of DRD1 protein] which results in increased phosphorylation of GRIN1 protein (PMID 14622123)
- DRD1 protein promotes the reaction [Zonisamide affects the secretion of Dopamine] (PMID 19482038)
- N-(2-(4-bromocinnamylamino)ethyl)-5-isoquinolinesulfonamide inhibits the reaction [[Dopamine results in increased activity of DRD1 protein] which results in increased phosphorylation of GRIN1 protein] (PMID 14622123)
- Clozapine promotes the reaction [Dopamine binds to DRD2 protein] (PMID 15716360)
- Cocaine promotes the reaction [[DRD2 protein results in increased phosphorylation of TH protein] which results in increased abundance of Dopamine] (PMID 20729865)
- cypermethrin inhibits the reaction [[Quinpirole binds to and results in increased activity of DRD2 protein] which results in increased uptake of Dopamine] (PMID 10936494)
- decamethrin inhibits the reaction [[Quinpirole binds to and results in increased activity of DRD2 protein] which results in increased uptake of Dopamine] (PMID 10936494)
- Dopamine promotes the reaction [Oxidopamine binds to DRD2 protein] (PMID 16480889)
- DRD2 mutant form inhibits the reaction [Dopamine results in decreased expression of IL10 protein] (PMID 25818600)
- DRD2 mutant form inhibits the reaction [Dopamine results in decreased expression of TGFB1 protein] (PMID 25818600)
- DRD2 mutant form inhibits the reaction [Dopamine results in decreased expression of VEGFA protein] (PMID 25818600)
- DRD2 mutant form inhibits the reaction [Dopamine results in increased expression of TNF protein] (PMID 25818600)
- DRD2 protein affects the susceptibility to Dopamine (PMID 8103596)
- DRD4 protein affects the reaction [Dopamine binds to DRD2 protein] (PMID 15716360)
- estradiol 3-benzoate inhibits the reaction [[Quinpirole binds to and results in increased activity of DRD2 protein] which results in increased uptake of Dopamine] (PMID 10936494)
- Ethanol affects the reaction [Dopamine binds to DRD2 protein] (PMID 15716360)
- GRK6 protein affects the reaction [Dopamine binds to DRD2 protein] (PMID 15716360)
- Haloperidol inhibits the reaction [[Quinpirole binds to and results in increased activity of DRD2 protein] which results in increased uptake of Dopamine] (PMID 10936494)
- Haloperidol promotes the reaction [Dopamine binds to DRD2 protein] (PMID 15716360)
- Olanzapine promotes the reaction [Dopamine binds to DRD2 protein] (PMID 15716360)
- Quetiapine Fumarate promotes the reaction [Dopamine binds to DRD2 protein] (PMID 15716360)
- [Quinpirole binds to and results in increased activity of DRD2 protein] which results in increased uptake of Dopamine (PMID 10936494)
- [Raclopride binds to and results in decreased activity of DRD2 protein] which results in increased abundance of Dopamine (PMID 15341276)
- [Remoxipride results in decreased activity of DRD2 protein] inhibits the reaction [Dopamine results in decreased susceptibility to Pilocarpine] (PMID 15140183)
- Risperidone promotes the reaction [Dopamine binds to DRD2 protein] (PMID 15716360)
- Spiperone inhibits the reaction [Cocaine promotes the reaction [[DRD2 protein results in increased phosphorylation of TH protein] which results in increased abundance of Dopamine]] (PMID 20729865)
- tautomycin inhibits the reaction [[Quinpirole binds to and results in increased activity of DRD2 protein] which results in increased uptake of Dopamine] (PMID 10936494)
- Tea inhibits the reaction [Dopamine promotes the reaction [Oxidopamine binds to DRD2 protein]] (PMID 16480889)
- DRD3 protein promotes the reaction [Dopamine results in increased phosphorylation of MAPK1 protein] (PMID 19217379)
- DRD3 protein promotes the reaction [Dopamine results in increased phosphorylation of MAPK3 protein] (PMID 19217379)
- NGB 2904 inhibits the reaction [DRD3 protein promotes the reaction [Dopamine results in increased phosphorylation of MAPK1 protein]] (PMID 19217379)
- NGB 2904 inhibits the reaction [DRD3 protein promotes the reaction [Dopamine results in increased phosphorylation of MAPK3 protein]] (PMID 19217379)
- [Raclopride binds to and results in decreased activity of DRD3 protein] which results in increased abundance of Dopamine (PMID 15341276)
- Atenolol inhibits the reaction [Dopamine results in increased activity of G6PD protein] (PMID 1978808)
- GCH1 protein results in increased abundance of Dopamine (PMID 15929554)
- GDNF protein results in increased metabolism of Dopamine (PMID 15269253)
- GHRL protein results in decreased export of Dopamine (PMID 20553917)
- Dopamine affects the reaction [manganese chloride results in increased secretion of GNRH1 protein] (PMID 18603625)
- [6-methyl-2-(phenylethynyl)pyridine binds to and results in decreased activity of GRM5 protein] inhibits the reaction [Methamphetamine results in decreased abundance of Dopamine] (PMID 12907309)
- [6-methyl-2-(phenylethynyl)pyridine binds to and results in decreased activity of GRM5 protein] inhibits the reaction [Methamphetamine results in increased secretion of Dopamine] (PMID 12907309)
- [6-methyl-2-(phenylethynyl)pyridine binds to and results in decreased activity of GRM5 protein] inhibits the reaction [Veratridine results in increased secretion of Dopamine] (PMID 12907309)
- [6-methyl-2-(phenylethynyl)pyridine binds to and results in decreased activity of GRM5 protein] which results in decreased secretion of Dopamine (PMID 12907309)
- [1-(2-methylbenzoxazol-6-yl)-3-(1,5)naphthyridin-4-yl urea binds to and results in decreased activity of HCRTR1 protein] inhibits the reaction [Amphetamine results in increased secretion of Dopamine] (PMID 19737591)
- Clodronic Acid inhibits the reaction [Dopamine results in decreased expression of HIF1A protein] (PMID 25818600)
- eticlopride inhibits the reaction [Dopamine results in decreased expression of HIF1A protein] (PMID 25818600)
- Zoledronic Acid inhibits the reaction [Dopamine results in decreased expression of HIF1A protein] (PMID 25818600)
- [Dopamine results in increased expression of HMOX1 mRNA] which results in increased expression of SOD2 mRNA (PMID 10942521)
- [1-phenyl-3-dimethylamino-1,2,3,4-tetrahydronaphthalene analog binds to and results in increased activity of HRH1 protein] promotes the reaction [TH protein results in increased chemical synthesis of Dopamine] (PMID 10661506)
- [4-iodo-2,5-dimethoxyphenylisopropylamine binds to and results in increased activity of HTR2A protein] which results in increased secretion of and results in increased abundance of Dopamine (PMID 10773215)
- Cocaine promotes the reaction [[4-iodo-2,5-dimethoxyphenylisopropylamine binds to and results in increased activity of HTR2A protein] which results in increased secretion of and results in increased abundance of Dopamine] (PMID 10773215)
- Ketanserin inhibits the reaction [[4-iodo-2,5-dimethoxyphenylisopropylamine binds to and results in increased activity of HTR2A protein] which results in increased secretion of and results in increased abundance of Dopamine] (PMID 10773215)
- Ketanserin inhibits the reaction [Cocaine promotes the reaction [[4-iodo-2,5-dimethoxyphenylisopropylamine binds to and results in increased activity of HTR2A protein] which results in increased secretion of and results in increased abundance of Dopamine]] (PMID 10773215)
- eticlopride inhibits the reaction [Dopamine results in decreased expression of IL10 protein] (PMID 25818600)
- KCNA1 protein affects the reaction [Amphetamine results in increased secretion of Dopamine] (PMID 12700677)
- [Ro 16-6491 results in decreased activity of MAOB protein] which results in decreased susceptibility to Dopamine (PMID 20875051)
- [Selegiline results in decreased activity of MAOB protein] which results in increased abundance of Dopamine (PMID 16012872)
- NPPC protein inhibits the reaction [Cocaine results in increased abundance of Dopamine] (PMID 11860464)
- [U 69593 binds to and results in increased activity of OPRK1 protein] inhibits the reaction [Cocaine affects the abundance of Dopamine] (PMID 11113311)
- Haloperidol inhibits the reaction [Dopamine results in decreased secretion of PRL protein] (PMID 1380082)
- Risperidone inhibits the reaction [Dopamine results in decreased secretion of PRL protein] (PMID 1380082)
- Dopamine inhibits the reaction [SLC18A2 protein results in increased uptake of Serotonin] (PMID 1438304)
- SLC18A2 results in decreased abundance of Dopamine (PMID 19409267)
- Dopamine affects the reaction [SLC22A1 protein results in increased uptake of Tetraethylammonium] (PMID 12440152)
- Dopamine affects the reaction [SLC22A2 protein results in increased uptake of Tetraethylammonium] (PMID 12440152)
- Dopamine affects the reaction [SLC22A3 protein results in increased uptake of Tetraethylammonium] (PMID 9830022)
- Dopamine inhibits the reaction [SLC22A3 protein results in increased uptake of 1-Methyl-4-phenylpyridinium] (PMID 9830022)
- Dopamine inhibits the reaction [SLC22A3 protein results in increased uptake of Dopamine] (PMID 9830022)
- SLC22A3 protein results in increased uptake of Dopamine (PMID 9830022)
- bisphenol A affects the reaction [SLC6A3 protein affects the export of Dopamine] (PMID 19479021)
- [bisphenol A co-treated with Estradiol] inhibits the reaction [SLC6A3 protein affects the export of Dopamine] (PMID 19479021)
- Cocaine promotes the reaction [SLC6A3 protein affects the uptake of Dopamine] (PMID 20035724)
- [Cullen corylifolium extract results in decreased activity of SLC6A3 protein] which results in decreased uptake of Dopamine (PMID 17555897)
- [Dichlorodiphenyl Dichloroethylene co-treated with Estradiol] promotes the reaction [SLC6A3 protein affects the export of Dopamine] (PMID 19479021)
- Dichlorodiphenyl Dichloroethylene inhibits the reaction [SLC6A3 protein affects the export of Dopamine] (PMID 19479021)
- Dieldrin inhibits the reaction [SLC6A3 protein affects the export of Dopamine] (PMID 19479021)
- Diethylstilbestrol affects the reaction [SLC6A3 protein affects the export of Dopamine] (PMID 19479021)
- Endosulfan inhibits the reaction [SLC6A3 protein affects the export of Dopamine] (PMID 19479021)
- Estradiol affects the reaction [SLC6A3 protein affects the export of Dopamine] (PMID 19479021)
- Modafinil inhibits the reaction [SLC6A3 protein affects the uptake of Dopamine] (PMID 19197004)
- nonylphenol affects the reaction [SLC6A3 protein affects the export of Dopamine] (PMID 19479021)
- SLC6A3 protein affects the export of Dopamine (PMID 19479021)
- SNCA protein promotes the reaction [Rotenone results in decreased abundance of Dopamine] (PMID 26075822)
- SNCA protein results in increased abundance of Dopamine (PMID 26075822)
- [Copper Sulfate co-treated with Dopamine] results in decreased expression of SOD1 mRNA (PMID 11299314)
- [Dopamine co-treated with Dicumarol co-treated with Copper Sulfate] results in decreased expression of SOD1 mRNA (PMID 11299314)
- [Dopamine co-treated with Dicumarol co-treated with Copper Sulfate] results in decreased expression of SOD2 mRNA (PMID 11299314)
- Mefenamic Acid inhibits the reaction [SULT1A1 protein results in increased sulfation of Dopamine] (PMID 11181495)
- [Sulindac results in decreased activity of TDO2 protein] which results in decreased abundance of Dopamine (PMID 16952380)
- [Tolmetin results in decreased activity of TDO2 protein] which results in decreased abundance of Dopamine (PMID 16952380)
- eticlopride inhibits the reaction [Dopamine results in decreased expression of TGFB1 protein] (PMID 25818600)
- 1-phenyl-3-dimethylamino-1,2,3,4-tetrahydronaphthalene analog promotes the reaction [TH protein results in increased chemical synthesis of Dopamine] (PMID 10661506)
- [Clonidine results in decreased activity of and results in decreased expression of TH protein] which results in decreased abundance of Dopamine (PMID 19067675)
- dicarbine inhibits the reaction [Dopamine results in decreased activity of TH protein] (PMID 2884129)
- Paraquat promotes the reaction [TH protein results in increased chemical synthesis of Dopamine] (PMID 24743698)
- [Selenium deficiency results in increased activity of TH protein] which results in increased chemical synthesis of Dopamine (PMID 11113527)
- Sulpiride inhibits the reaction [Dopamine results in decreased activity of TH protein] (PMID 2884129)
- TH affects the abundance of Dopamine (PMID 20615977)
- TH protein results in increased chemical synthesis of Dopamine (PMID 10661506)
- Triprolidine inhibits the reaction [1-phenyl-3-dimethylamino-1,2,3,4-tetrahydronaphthalene analog promotes the reaction [TH protein results in increased chemical synthesis of Dopamine]] (PMID 10661506)
- Bucladesine inhibits the reaction [Dopamine inhibits the reaction [lipopolysaccharide, E. coli O26-B6 results in increased secretion of TNF protein]] (PMID 15081246)
- Colforsin inhibits the reaction [Dopamine inhibits the reaction [lipopolysaccharide, E. coli O26-B6 results in increased secretion of TNF protein]] (PMID 15081246)
- Dopamine inhibits the reaction [lipopolysaccharide, E. coli O26-B6 results in increased secretion of TNF protein] (PMID 15081246)
- eticlopride inhibits the reaction [Dopamine results in increased expression of TNF protein] (PMID 25818600)
- ICI 118551 inhibits the reaction [Dopamine inhibits the reaction [lipopolysaccharide, E. coli O26-B6 results in increased secretion of TNF protein]] (PMID 15081246)
- Metoprolol inhibits the reaction [Dopamine inhibits the reaction [lipopolysaccharide, E. coli O26-B6 results in increased secretion of TNF protein]] (PMID 15081246)
- Propranolol inhibits the reaction [Dopamine inhibits the reaction [lipopolysaccharide, E. coli O26-B6 results in increased secretion of TNF protein]] (PMID 15081246)
- eticlopride inhibits the reaction [Dopamine results in decreased expression of VEGFA mRNA] (PMID 25818600)
- eticlopride inhibits the reaction [Dopamine results in decreased expression of VEGFA protein] (PMID 25818600)

Effects on cell and tissue processes:
- Dopamine results in increased activation of adenylate cyclase activity, in Corpus Striatum, Subcellular Fractions (PMID 6094742)
- Protons inhibits the reaction [Dopamine results in increased activation of adenylate cyclase activity], in Corpus Striatum, Subcellular Fractions (PMID 6094742)
- Dopamine analog results in decreased aerobic respiration, in Liver, Mitochondria, Liver (PMID 27026709)
- Dopamine results in increased apoptotic process, in Cells, Cultured, Neuroglia (PMID 18194434)
- SH-6 compound promotes the reaction [Dopamine results in increased apoptotic process], in Cells, Cultured, Neuroglia (PMID 18194434)
- SH-6 compound promotes the reaction [tanespimycin promotes the reaction [Dopamine results in increased apoptotic process]], in Cells, Cultured, Neuroglia (PMID 18194434)
- tanespimycin promotes the reaction [Dopamine results in increased apoptotic process], in Cells, Cultured, Neuroglia (PMID 18194434)
- [6-hydroxy-5-((p- sulfophenyl)azo)-2-naphthalenesulfonic acid disodium salt affects biogenic amine metabolic process] which results in decreased abundance of Dopamine, in Frontal Lobe (PMID 38489857)
- [Paraquat promotes the reaction [TH protein results in increased chemical synthesis of Dopamine]] which results in increased cell death, in PC12 Cells (PMID 24743698)
- [Paraquat results in increased abundance of Dopamine] which results in increased cell death, in PC12 Cells (PMID 24743698)
- Clodronic Acid inhibits the reaction [Dopamine results in decreased cell population proliferation], in Brain, Neuroglia, Cell Line, Tumor (PMID 25818600)
- Dopamine promotes the reaction [Temozolomide results in decreased cell population proliferation], in Brain, Neuroglia, Cell Line, Tumor (PMID 25818600)
- Dopamine results in decreased cell population proliferation, in Brain, Neuroglia, Cell Line, Tumor (PMID 25818600)
- [Dopamine results in increased uptake of Temozolomide] which results in decreased cell population proliferation, in Brain, Neuroglia, Cell Line, Tumor (PMID 25818600)
- eticlopride inhibits the reaction [Dopamine results in decreased cell population proliferation], in Brain, Neuroglia, Cell Line, Tumor (PMID 25818600)
- [Rotenone results in decreased cell population proliferation] which results in increased abundance of Dopamine, in PC12 Cells (PMID 18579341)
- Temozolomide promotes the reaction [Dopamine results in decreased cell population proliferation], in Brain, Neuroglia, Cell Line, Tumor (PMID 25818600)
- Zoledronic Acid inhibits the reaction [Dopamine results in decreased cell population proliferation], in Brain, Neuroglia, Cell Line, Tumor (PMID 25818600)
- [amitraz results in decreased dopamine catabolic process] which results in increased abundance of Dopamine, in Prefrontal Cortex (PMID 28463726)
- [amitraz results in decreased dopamine catabolic process] which results in increased abundance of Dopamine, in Corpus Striatum (PMID 28463726)
- [amitraz results in decreased dopamine catabolic process] which results in increased abundance of Dopamine, in Hippocampus (PMID 28463726)
- Tamoxifen inhibits the reaction [[amitraz results in decreased dopamine catabolic process] which results in increased abundance of Dopamine], in Prefrontal Cortex (PMID 28463726)
- Tamoxifen inhibits the reaction [[amitraz results in decreased dopamine catabolic process] which results in increased abundance of Dopamine], in Corpus Striatum (PMID 28463726)
- Tamoxifen inhibits the reaction [[amitraz results in decreased dopamine catabolic process] which results in increased abundance of Dopamine], in Hippocampus (PMID 28463726)
- [Tamoxifen results in increased dopamine catabolic process] which results in decreased abundance of Dopamine, in Prefrontal Cortex (PMID 28463726)
- [Tamoxifen results in increased dopamine catabolic process] which results in decreased abundance of Dopamine, in Corpus Striatum (PMID 28463726)
- [Tamoxifen results in increased dopamine catabolic process] which results in decreased abundance of Dopamine, in Hippocampus (PMID 28463726)
- 1-((5-chloro-1H-indol-2-yl)carbonyl)-4-methylpiperazine inhibits the reaction [[Rotenone affects dopamine metabolic process] which results in decreased abundance of Dopamine], in Neostriatum (PMID 30408497)
- [1-(cyclohexylmethyl)-1H-indole-3-carboxylic acid 8-quinolinyl ester affects dopamine metabolic process] which results in increased abundance of Dopamine, in Nucleus Accumbens (PMID 26686391)
- [1-pentyfluoro-1H-indole-3-carboxylic acid 8-quinolinyl ester affects dopamine metabolic process] which results in increased abundance of Dopamine, in Nucleus Accumbens (PMID 26686391)
- 3-methyladenine inhibits the reaction [[fenvalerate affects dopamine metabolic process] which results in decreased secretion of Dopamine], in PC12 Cells (PMID 31734597)
- [3-nitropropionic acid affects dopamine metabolic process] which results in increased abundance of Dopamine, in Brain (PMID 36509115)
- [6-hydroxy-5-((p- sulfophenyl)azo)-2-naphthalenesulfonic acid disodium salt affects dopamine metabolic process] which results in decreased abundance of Dopamine, in Frontal Lobe (PMID 38489857)
- Acetylcysteine inhibits the reaction [[Fenitrothion results in increased dopamine metabolic process] which results in increased abundance of Dopamine], in Brain (PMID 31173782)
- [Air Pollutants, Occupational results in increased dopamine metabolic process] which results in decreased abundance of Dopamine, in Olfactory Bulb (PMID 33141058)
